tea aroma glycosidic precursor bioactivation (part 1 of 2)

Organisms with evidence: Camellia sinensis, Camellia sinensis
Source: PlantCyc 17.0

Identifier: PWY-7114
Pathway class: Aroma Compound Biosynthesis
Expected taxonomic range: Theaceae
References: PMID 11087494, 11308343, 7522061, 8704326, 7763947, 8987857, 11324911, 11826969, 12481100, 18256510, 9218354, 11960742, 10517823

Summary:
Next to water, tea is the most consumed beverage worldwide. In the year 2000 the annual production of tea on about 2.3 million hectare exceeded 3 mill tons per year. About 75 percent of the worldwide tea production is black tea (fermented); about 23 percent is green tea (non-fermented); and about 2 percent is oolong tea (semi-fermented). The tropical to subtropical plant Camellia sinensis represents the source of all non-herbal teas. Over millennia various cultivars have been bred to best accommodate the three mainstream teas which are distinguished by the length and procedure of fermentation. The typical tea aroma of black, green or oolong tea is formed during the fermentation process when complex mixtures of volatile aroma compounds are liberated. More than 600 volatiles have been described which define the aroma of fermented black and semi-fermented oolong tea. Many of those compounds providing the tea with its particular character are glycosidically bound aliphatic and mono- and sesquiterpene alcohols. The aroma forming alcohols in tea mostly occur as alcohol disaccharides [PMID 11087494]. It has been found that β-primeverosides are 3-fold more abundant in tea plants than any other glucoside indicating that β-primeverosides are the major components for floral tea aroma formation [PMID 11308343]. Most of the various alcohols responsible for the aroma of tea, e.g. linalool, geraniol, benzyl alcohol, 2-phenylethanol and eugenol have been identified in Camilla sinensis as either β-primeveroside or acuminoside and β-vicianoside [PMID 11087494] [PMID 7522061] [PMID 8704326] [PMID 7763947] [PMID 8987857] [PMID 11324911]. The cleavage of the glucosidic tea aroma precursors is catalyzed by a special diglucosidase, i.e. β-primeverosidase which almost exclusively hydrolyzes the glucosidic bond between aglycon and disaccharide but does not attack intra-glycosidic bonds between sugars [PMID 11826969]. β-Primeverosidases have been identified and biochemically characterized from all three teas of different fermentation, i.e. green tea Camellia sinensis var. sinensis (cultivar Yabukita) [PMID 12481100], oolong tea Camellia sinensis var. sinensis (cultivar Shuixian) and black tea Camellia sinensis var. assamica (Assam). All three β-primeverosidases are very similar to each other with regard to molecular weight and catalytic properties and only show minor differences on the molecular level which was proposed to be due to posttranslational modifications [PMID 12481100]. Further research is on the way to characterize the molecular basics and catalytic mechanism of the β-primeverosidase in more detail [PMID 18256510]. However, aroma formation through alcoholic aglycon liberation catalyzed by β-primeverosidases is just a useful by-product of a natural process humans use to their advantage. In the life of the tea plant the discharge of those various alcohols which are known to possess antimicrobial, antifungal [PMID 9218354] and insect-repellent properties [PMID 11960742] [PMID 10517823] is part of the defense mechanisms triggered by predator attacks which cause the damage of plant tissues (see also cyanogenesis, e.g. taxiphyllin bioactivation).

Reactions in order (part 1 of 2):
1. linalyl β-vicianoside + H2O => (RS)-linalool + vicianose (EC 3.2.1.149; RXN-13701)
   enzyme: β-primeverosidase (Yabukita) [Camellia sinensis], encoded by β-primeverosidase; evidence: PMID 12481100, 11826969, 18256510, 7546039. Note: The β-primeverosidase catalyzing the hydrolysis of various alcohol-β-primoverosides releasing the respective tea aroma-forming alcoholic aglycon and 6-O-(β-D-xylopyranosyl)-β-D-glucopyranose in the process has been partially purified from fresh leaves of the green tea cultivar Yabukita of Camellia sinensis var sinensis. Three diglucosidases with similar molecular weight and catalytic properties have been identified and represent probably isomers of the main diglucosidase, i.e. Gl-II which was characterized as β-primoverosidase. The further purified monomeric Gl-II β-primeverosidase was able to catalyze the cleavage of geranyl 6-O-β-D-xylopyranosyl-β-D-glucopyranoside, 2-phenylethyl 6-O-β-D-xylopyranosyl-β-D-glucopyranoside, linalyl 6-O-β-D-xylopyranosyl-β-D-glucopyranoside and benzyl alcohol 6-O-β-D-xylopyranosyl-β-D-glucopyranoside with a hydrolysis rate of 100%, 67.6%, 63% and 39.4%, respectively. The β-primeverosidase from cv. Yabukita was also shown to cleavage the glucosidic bond between benzyl alcohol and β-D-apiofuranosyl-(1->6)-D-glucose of the benzyl 6-O-β-D-apiofuranosyl-β-D-glucopyranoside molecule and between linalool and the disaccharide vicianose of linalyl 6-O-α-L-arabinopyranosyl- β-D-glucopyranoside. However, the latter was only hydrolyzed with a relative activity of 39% compared to linalyl 6-O-β-D-xylopyranosyl-β-D-glucopyranoside and other alcohol β-primeverosides and benzyl alcohol acuminoside. In all cases the β-primeverosidase did not further cleavage the corresponding liberated disaccharides. The cDNA of the β-primeverosidase of cv. Yabukita was finally isolated and heterogously expressed in E. coli. The best natural substrate for the native as well as the recombinant β-primeverosidase was 2-phenylethyl 6-O-β-D-xylopyranosyl-β-D-glucopyranoside. The substrate specificity of the β-primeverosidase for the disaccharide glycone moiety (subsite -2) was found to be due to the interaction of Thr271 and Thr415 with the C-6 of the glycone whereas the aglycone binding site is less important for substrate binding. This has been demonstrated for the alcohol diglucoside 2-phenethyl β-primeveroside and the alcohol monoglucoside 2-phenethyl β-glucopyranoside where the former was hydrolyzed to 100% and the latter not at all. Specific inhibitors also supported the strict diglucoside preference of the β-primeverosidase. Whereas β-glucosylamidine, a potent inhibitor of β-glucosidases did not affect β-primeverosidase activity at all, the respective β-primeverosylamidine compound turned out to be a very effective inhibitor. The β-primeverosidase from the Yabukita cultivar showed high similarity in terms of catalytic properties and molecular weight to the β-primeverosidases characterized from the oolong tea cultivar Shuixian and the black Assam tea cultivar and only varies slightly on the molecular level. The small differences were suggested to be a result of posttranslational modifications. The β-primeverosidase was shown to belong to the family 1 glycosyl hydrolases possessing the typical conserved sequence motifs of beta-glucosidases (acid-base catalyst, catalytic nucleophile center, substrate Glucosidic ring recognition). The β-primeverosidase was highly expressed in young leaves and stems which is consistent with the location of alcoholic aroma precursors and β-primeverosidase activity observed in cultivar Yabukita and Assam tea plants.
2. benzyl acuminose + H2O => benzyl alcohol + β-D-apiofuranosyl-(1->6)-D-glucose (EC 3.2.1.149; RXN-13696)
   enzyme: β-primeverosidase (Assam) [Camellia sinensis], gene not recorded; evidence: PMID 12481100, 7546039. Note: The β-primeverosidase, an enzyme that catalyzes the hydrolysis of various alcohol-β-primoverosides releasing the respective tea aroma-forming alcoholic aglycon and 6-O-(β-D-xylopyranosyl)-β-D-glucopyranose in the process has been purified from fresh leaves of the black tea species Camellia sinensis var assamica (Assam tea). The Assam tea β-primeverosidase was shown to catalyze the same substrate spectrum as the β-primeverosidases characterized from green tea and oolong tea cultivars, e.g. cleavage of benzyl alcohol 6-O-β-D-xylopyranosyl-β-D-glucopyranoside, linalyl 6-O-β-D-xylopyranosyl-β-D-glucopyranoside and benzyl 6-O-β-D-apiofuranosyl-β-D-glucopyranoside. The β-primeverosidase isolated and characterized from the black tea cultivar assamica was very similar in molecular weight and biochemical properties to the β-primeverosidase of the green tea cultivar Yabukita and the β-primeverosidase of the oolong tea (Camellia sinensis var. sinensis cv. Shuixian) but all three β-primeverosidases show different peptide patterns after trypsin digestion indicating slight changes on the molecular level possibly due to posttranslational modifications. The β-primeverosidase of the black tea Camellia sinensis var assamica has been grouped into the family 1 glycosyl hydrolases but representing a new clade of specific diglucosides which almost exclusively cleave glucosidic bonds between disaccharide and aglycon but not intra-glycosidic bonds of the composing sugars. The β-primeverosidase was highly expressed in young leaves and stems which coincides with the distribution of alcoholic aroma precursors and β-primeverosidase activity observed in cultivar Yabukita and Assam tea plants.
   enzyme: β-primeverosidase (Yabukita) [Camellia sinensis], encoded by β-primeverosidase; evidence: PMID 12481100, 11826969, 18256510, 7546039. Note: The β-primeverosidase catalyzing the hydrolysis of various alcohol-β-primoverosides releasing the respective tea aroma-forming alcoholic aglycon and 6-O-(β-D-xylopyranosyl)-β-D-glucopyranose in the process has been partially purified from fresh leaves of the green tea cultivar Yabukita of Camellia sinensis var sinensis. Three diglucosidases with similar molecular weight and catalytic properties have been identified and represent probably isomers of the main diglucosidase, i.e. Gl-II which was characterized as β-primoverosidase. The further purified monomeric Gl-II β-primeverosidase was able to catalyze the cleavage of geranyl 6-O-β-D-xylopyranosyl-β-D-glucopyranoside, 2-phenylethyl 6-O-β-D-xylopyranosyl-β-D-glucopyranoside, linalyl 6-O-β-D-xylopyranosyl-β-D-glucopyranoside and benzyl alcohol 6-O-β-D-xylopyranosyl-β-D-glucopyranoside with a hydrolysis rate of 100%, 67.6%, 63% and 39.4%, respectively. The β-primeverosidase from cv. Yabukita was also shown to cleavage the glucosidic bond between benzyl alcohol and β-D-apiofuranosyl-(1->6)-D-glucose of the benzyl 6-O-β-D-apiofuranosyl-β-D-glucopyranoside molecule and between linalool and the disaccharide vicianose of linalyl 6-O-α-L-arabinopyranosyl- β-D-glucopyranoside. However, the latter was only hydrolyzed with a relative activity of 39% compared to linalyl 6-O-β-D-xylopyranosyl-β-D-glucopyranoside and other alcohol β-primeverosides and benzyl alcohol acuminoside. In all cases the β-primeverosidase did not further cleavage the corresponding liberated disaccharides. The cDNA of the β-primeverosidase of cv. Yabukita was finally isolated and heterogously expressed in E. coli. The best natural substrate for the native as well as the recombinant β-primeverosidase was 2-phenylethyl 6-O-β-D-xylopyranosyl-β-D-glucopyranoside. The substrate specificity of the β-primeverosidase for the disaccharide glycone moiety (subsite -2) was found to be due to the interaction of Thr271 and Thr415 with the C-6 of the glycone whereas the aglycone binding site is less important for substrate binding. This has been demonstrated for the alcohol diglucoside 2-phenethyl β-primeveroside and the alcohol monoglucoside 2-phenethyl β-glucopyranoside where the former was hydrolyzed to 100% and the latter not at all. Specific inhibitors also supported the strict diglucoside preference of the β-primeverosidase. Whereas β-glucosylamidine, a potent inhibitor of β-glucosidases did not affect β-primeverosidase activity at all, the respective β-primeverosylamidine compound turned out to be a very effective inhibitor. The β-primeverosidase from the Yabukita cultivar showed high similarity in terms of catalytic properties and molecular weight to the β-primeverosidases characterized from the oolong tea cultivar Shuixian and the black Assam tea cultivar and only varies slightly on the molecular level. The small differences were suggested to be a result of posttranslational modifications. The β-primeverosidase was shown to belong to the family 1 glycosyl hydrolases possessing the typical conserved sequence motifs of beta-glucosidases (acid-base catalyst, catalytic nucleophile center, substrate Glucosidic ring recognition). The β-primeverosidase was highly expressed in young leaves and stems which is consistent with the location of alcoholic aroma precursors and β-primeverosidase activity observed in cultivar Yabukita and Assam tea plants.
3. eugenol β-primeveroside + H2O => eugenol + primeverose (EC 3.2.1.149; RXN-13695)
   enzyme: β-primeverosidase (Shuixian) [Camellia sinensis], gene not recorded; evidence: PMID 12481100. Note: The β-primeverosidase catalyzing the hydrolysis of various alcohol-β-primoverosides releasing the respective tea aroma-forming alcoholic aglycon and 6-O-(β-D-xylopyranosyl)-β-D-glucopyranose in the process has been partially purified from fresh leaves of the oolong tea cultivar Shuixian of Camellia sinensis var sinensis. The Shuixian β-primeverosidase was shown to catalyze the cleavage of geranyl 6-O-β-D-xylopyranosyl-β-D-glucopyranoside, linalyl 6-O-β-D-xylopyranosyl-β-D-glucopyranoside and eugenyl 6-O-β-D-xylopyranosyl-β-D-glucopyranoside, the latter compound being identified in the closely related species Camellia sasanqua. The β-primeverosidase isolated and characterized from the oolong cultivar Shuixian was very similar in molecular weight and biochemical properties to the β-primeverosidase of the green tea cultivar Yabukita and the β-primeverosidase of the black tea (Camellia sinensis var. assamica) but all three β-primeverosidases appear to be somewhat different on the molecular level which might be the result of posttranslational modifications. The β-primeverosidase of Camellia sinensis var sinensis cv. Shuixian belongs to the family 1 glycosyl hydrolases possessing the typical conserved sequence motifs of beta-glucosidases.
4. 2-phenylethyl β-primeveroside + H2O => 2-phenylethanol + primeverose (EC 3.2.1.149; RXN-13694)
   enzyme: β-primeverosidase (Yabukita) [Camellia sinensis], encoded by β-primeverosidase; evidence: PMID 12481100, 11826969, 18256510, 7546039. Note: The β-primeverosidase catalyzing the hydrolysis of various alcohol-β-primoverosides releasing the respective tea aroma-forming alcoholic aglycon and 6-O-(β-D-xylopyranosyl)-β-D-glucopyranose in the process has been partially purified from fresh leaves of the green tea cultivar Yabukita of Camellia sinensis var sinensis. Three diglucosidases with similar molecular weight and catalytic properties have been identified and represent probably isomers of the main diglucosidase, i.e. Gl-II which was characterized as β-primoverosidase. The further purified monomeric Gl-II β-primeverosidase was able to catalyze the cleavage of geranyl 6-O-β-D-xylopyranosyl-β-D-glucopyranoside, 2-phenylethyl 6-O-β-D-xylopyranosyl-β-D-glucopyranoside, linalyl 6-O-β-D-xylopyranosyl-β-D-glucopyranoside and benzyl alcohol 6-O-β-D-xylopyranosyl-β-D-glucopyranoside with a hydrolysis rate of 100%, 67.6%, 63% and 39.4%, respectively. The β-primeverosidase from cv. Yabukita was also shown to cleavage the glucosidic bond between benzyl alcohol and β-D-apiofuranosyl-(1->6)-D-glucose of the benzyl 6-O-β-D-apiofuranosyl-β-D-glucopyranoside molecule and between linalool and the disaccharide vicianose of linalyl 6-O-α-L-arabinopyranosyl- β-D-glucopyranoside. However, the latter was only hydrolyzed with a relative activity of 39% compared to linalyl 6-O-β-D-xylopyranosyl-β-D-glucopyranoside and other alcohol β-primeverosides and benzyl alcohol acuminoside. In all cases the β-primeverosidase did not further cleavage the corresponding liberated disaccharides. The cDNA of the β-primeverosidase of cv. Yabukita was finally isolated and heterogously expressed in E. coli. The best natural substrate for the native as well as the recombinant β-primeverosidase was 2-phenylethyl 6-O-β-D-xylopyranosyl-β-D-glucopyranoside. The substrate specificity of the β-primeverosidase for the disaccharide glycone moiety (subsite -2) was found to be due to the interaction of Thr271 and Thr415 with the C-6 of the glycone whereas the aglycone binding site is less important for substrate binding. This has been demonstrated for the alcohol diglucoside 2-phenethyl β-primeveroside and the alcohol monoglucoside 2-phenethyl β-glucopyranoside where the former was hydrolyzed to 100% and the latter not at all. Specific inhibitors also supported the strict diglucoside preference of the β-primeverosidase. Whereas β-glucosylamidine, a potent inhibitor of β-glucosidases did not affect β-primeverosidase activity at all, the respective β-primeverosylamidine compound turned out to be a very effective inhibitor. The β-primeverosidase from the Yabukita cultivar showed high similarity in terms of catalytic properties and molecular weight to the β-primeverosidases characterized from the oolong tea cultivar Shuixian and the black Assam tea cultivar and only varies slightly on the molecular level. The small differences were suggested to be a result of posttranslational modifications. The β-primeverosidase was shown to belong to the family 1 glycosyl hydrolases possessing the typical conserved sequence motifs of beta-glucosidases (acid-base catalyst, catalytic nucleophile center, substrate Glucosidic ring recognition). The β-primeverosidase was highly expressed in young leaves and stems which is consistent with the location of alcoholic aroma precursors and β-primeverosidase activity observed in cultivar Yabukita and Assam tea plants.
5. benzyl β-primeveroside + H2O => benzyl alcohol + primeverose (EC 3.2.1.149; RXN-13693)
   enzyme: β-primeverosidase (Assam) [Camellia sinensis], gene not recorded; evidence: PMID 12481100, 7546039. Note: The β-primeverosidase, an enzyme that catalyzes the hydrolysis of various alcohol-β-primoverosides releasing the respective tea aroma-forming alcoholic aglycon and 6-O-(β-D-xylopyranosyl)-β-D-glucopyranose in the process has been purified from fresh leaves of the black tea species Camellia sinensis var assamica (Assam tea). The Assam tea β-primeverosidase was shown to catalyze the same substrate spectrum as the β-primeverosidases characterized from green tea and oolong tea cultivars, e.g. cleavage of benzyl alcohol 6-O-β-D-xylopyranosyl-β-D-glucopyranoside, linalyl 6-O-β-D-xylopyranosyl-β-D-glucopyranoside and benzyl 6-O-β-D-apiofuranosyl-β-D-glucopyranoside. The β-primeverosidase isolated and characterized from the black tea cultivar assamica was very similar in molecular weight and biochemical properties to the β-primeverosidase of the green tea cultivar Yabukita and the β-primeverosidase of the oolong tea (Camellia sinensis var. sinensis cv. Shuixian) but all three β-primeverosidases show different peptide patterns after trypsin digestion indicating slight changes on the molecular level possibly due to posttranslational modifications. The β-primeverosidase of the black tea Camellia sinensis var assamica has been grouped into the family 1 glycosyl hydrolases but representing a new clade of specific diglucosides which almost exclusively cleave glucosidic bonds between disaccharide and aglycon but not intra-glycosidic bonds of the composing sugars. The β-primeverosidase was highly expressed in young leaves and stems which coincides with the distribution of alcoholic aroma precursors and β-primeverosidase activity observed in cultivar Yabukita and Assam tea plants.
   enzyme: β-primeverosidase (Yabukita) [Camellia sinensis], encoded by β-primeverosidase; evidence: PMID 12481100, 11826969, 18256510, 7546039. Note: The β-primeverosidase catalyzing the hydrolysis of various alcohol-β-primoverosides releasing the respective tea aroma-forming alcoholic aglycon and 6-O-(β-D-xylopyranosyl)-β-D-glucopyranose in the process has been partially purified from fresh leaves of the green tea cultivar Yabukita of Camellia sinensis var sinensis. Three diglucosidases with similar molecular weight and catalytic properties have been identified and represent probably isomers of the main diglucosidase, i.e. Gl-II which was characterized as β-primoverosidase. The further purified monomeric Gl-II β-primeverosidase was able to catalyze the cleavage of geranyl 6-O-β-D-xylopyranosyl-β-D-glucopyranoside, 2-phenylethyl 6-O-β-D-xylopyranosyl-β-D-glucopyranoside, linalyl 6-O-β-D-xylopyranosyl-β-D-glucopyranoside and benzyl alcohol 6-O-β-D-xylopyranosyl-β-D-glucopyranoside with a hydrolysis rate of 100%, 67.6%, 63% and 39.4%, respectively. The β-primeverosidase from cv. Yabukita was also shown to cleavage the glucosidic bond between benzyl alcohol and β-D-apiofuranosyl-(1->6)-D-glucose of the benzyl 6-O-β-D-apiofuranosyl-β-D-glucopyranoside molecule and between linalool and the disaccharide vicianose of linalyl 6-O-α-L-arabinopyranosyl- β-D-glucopyranoside. However, the latter was only hydrolyzed with a relative activity of 39% compared to linalyl 6-O-β-D-xylopyranosyl-β-D-glucopyranoside and other alcohol β-primeverosides and benzyl alcohol acuminoside. In all cases the β-primeverosidase did not further cleavage the corresponding liberated disaccharides. The cDNA of the β-primeverosidase of cv. Yabukita was finally isolated and heterogously expressed in E. coli. The best natural substrate for the native as well as the recombinant β-primeverosidase was 2-phenylethyl 6-O-β-D-xylopyranosyl-β-D-glucopyranoside. The substrate specificity of the β-primeverosidase for the disaccharide glycone moiety (subsite -2) was found to be due to the interaction of Thr271 and Thr415 with the C-6 of the glycone whereas the aglycone binding site is less important for substrate binding. This has been demonstrated for the alcohol diglucoside 2-phenethyl β-primeveroside and the alcohol monoglucoside 2-phenethyl β-glucopyranoside where the former was hydrolyzed to 100% and the latter not at all. Specific inhibitors also supported the strict diglucoside preference of the β-primeverosidase. Whereas β-glucosylamidine, a potent inhibitor of β-glucosidases did not affect β-primeverosidase activity at all, the respective β-primeverosylamidine compound turned out to be a very effective inhibitor. The β-primeverosidase from the Yabukita cultivar showed high similarity in terms of catalytic properties and molecular weight to the β-primeverosidases characterized from the oolong tea cultivar Shuixian and the black Assam tea cultivar and only varies slightly on the molecular level. The small differences were suggested to be a result of posttranslational modifications. The β-primeverosidase was shown to belong to the family 1 glycosyl hydrolases possessing the typical conserved sequence motifs of beta-glucosidases (acid-base catalyst, catalytic nucleophile center, substrate Glucosidic ring recognition). The β-primeverosidase was highly expressed in young leaves and stems which is consistent with the location of alcoholic aroma precursors and β-primeverosidase activity observed in cultivar Yabukita and Assam tea plants.
